Type: protein
Organism: Homo sapiens

Targets:
1. [this protein] up-regulates the quantity of AMP (small molecule) by chemical modification. PMID 30755602
2. [this protein] up-regulates the quantity of Val-tRNA(Val) (small molecule) by chemical modification. PMID 30755602
3. [this protein] up-regulates the quantity of alpha-aminoacyl-tRNA (small molecule) by chemical modification. PMID 14660560
4. [this protein] up-regulates the quantity of diphosphate(3-) (small molecule) by chemical modification. PMID 30755602
5. [this protein] down-regulates the quantity of ATP(4-) (small molecule) by chemical modification. PMID 30755602
6. [this protein] down-regulates the quantity of tRNA(Val) (small molecule) by chemical modification. PMID 30755602
7. [this protein] down-regulates the quantity of valine (small molecule) by chemical modification. PMID 30755602

Regulator: VARS1
Identifier: P26640
Protein name: Valine--tRNA ligase